Automatic matches of the figure's words to Homo sapiens gene names (unchecked): PRKCG, PRKCE, NOX1, PRKCB, PRKCD, RAC1, MAPK1, PRKD3, PRKCH, MAPK3, CXCL8, PRKCI, PRKCA, PRKCZ, TNF, PRKCQ, EIF2AK2, MMP13

Caption: Schematic diagram of PKR signaling pathways that are activated by inflammatory stimulation. Phosphorylation of PKC by PKR activation induces the cytosolic complex (such as p47 and Rac1) to translocate to the membrane and associate with the integral membrane components, resulting in activation of NOX1 followed by accumulation of reactive oxidase species (superoxide) and down-regulation of antioxidant enzymes activity (SOD and catalase). Subsequently, the up-regulated oxidative stress triggers the ERK pathway which leads to enhanced inflammatory responses (increased COX-2 and IL-8) via NF-κB. In addition, the activated ERK hinder the inhibition of PPAR-γ to MMP-13, allowing MMP-13-mediated ECM degradation/remodeling.
Paper: PKR activation causes inflammation and MMP-13 secretion in human degenerated articular chondrocytes. Ching-Hou Ma, et al. Redox Biol. 2018 Apr;14:72-81. PMC5582648, Fig. 8
Pathway figure: PKR signaling pathways that are activated by inflammatory stimulation
